Organism: Saccharomyces cerevisiae S288C
Assembly: Heterohexamer

Components:
ATG17 (Autophagy-related protein 17, UniProt Q06410), 2 copies
ATG29 (Autophagy-related protein 29, UniProt Q12092), 2 copies
ATG31 (Autophagy-related protein 31, UniProt Q12421), 2 copies

Evidence: physical interaction evidence used in manual assertion (ECO:0000353); intact:EBI-6559021
References: PMID 19755117, PMID 26753620, PMID 23219485

Complex: Atg17-Atg31-Atg29 complex
Complex Portal accession: CPX-397

Scaffolding complex required for the assembly of the preautophagosomal structure (PAS), the first step of autophagosome formation. Constructively present under both growing and starvation conditions. Under conditions of nutrient starvation, it forms a complex with ATG1 and ATG13 to enhance the kinase activity of ATG1 (CPX-1676).

Properties: Adopts a dimeric, S-shaped architecture that spans a length of approximately 345 A. Atg17 mediates dimerization and forms the central scaffold of the complex. Interaction with Atg31 and Atg29 restricts the inherent flexibility of Atg17 and establishes its characteristic curvature.

Gene Ontology: cytoplasm (GO:0005737); protein-containing complex (GO:0032991); molecular adaptor activity (GO:0060090); autophagy (GO:0006914)